Glycolysis

Organism: Cryptosporidium muris RN66
Source: Library of Apicomplexan Metabolic Pathways (LAMP)

Glycolysis (glycose+lysis= breaking of glucose) is a sequence of 10 definite reactions which leads to breaking of glucose into pyruvate. This is the first of four steps of aerobic respiration. This cytosolic metabolic pathway produces a net gain of 2 ATPs. This step is also common to anaerobic respiration as it does not require O2. In anaerobic respiration, pyruvate will then be converted to lactate (e.g. skeletal musles) or ethanol and carbon dioxide (e.g. yeast) to re-oxidise electron carrier NADH to provide NAD+ for glycolysis.
The apicomplexans Toxoplasma gondii, Plasmodium falciparum and Cryptosporidium species possess all the ten enzymes of glycolysis in the genome. Cryptosporidium species possess one lactate dehydrogenase enzyme (converts pyruvate to lactate) as in P. falciparum , whereas T. gondii possesses 2 lactate dehydrogenase isoforms. Of the enzymes NAD-dependent glycerol-3-phosphate dehydrogenase and FAD-dependent glycerol-3-phophate dehydrogenase (catalyse bidirectional conversion of glycerol-3-phosphate to glycerone phosphate) added to the glycolysis pathway for T. gondii, only the NAD dependent enzyme is present in the Cryptosporidium species. The above mentioned enzymes and other enzymes added in T. gondii glycolysis pathway such as aldehyde reductase, phosphoglucomutase and acylphosphatase are also present in Cryptosporidium muris and added to the pathway here. In addition, gluconeogenesis enzyme, fructose bisphosphatase present in T. gondii is absent in Cryptosporidium and P. falciparum.
All the enzymatic activities of the glycolytic pathway except hexokinase were detected in the Cryptosporidium parvum oocysts in the cytosolic fractions. The absence of hexokinase activity being detected is mainly due to the fact that at oocysts stage, amylopectin is degraded to glucose-1-phosphate and the glycolysis starts with phosphoglucomutase activity. In addition, this pathway is characterised by the presence of pyrophosphate dependent phosphofructokinase rather than ATP-dependent enzyme increasing the net yield of ATP to 3 from 2 [1]. The substrate specificities of pyrophosphate specific phosphofructokinase and ADP-specific pyruvate kinase were observed in C. parvum, T. gondii and Eimeria tenella [2]. The recombinant versions of three of these C. parvum enzymes, glyceraldehyde-3-phosphate dehydrogenase, pyruvate kinase and lactate dehydrogenase were expressed, purified and crystallised by Senkovich et al [3]. In addition, the structure of triose phosphate isomerase of C. parvum was also elucidated [4].

Sources and fates of metabolites:
- substrate alpha-D-Glucose, from Host, Starch metabolism
- product alpha-D-Glucose-6P, used in Starch metabolism
- substrate alpha-D-Glucose-1P, from Starch metabolism, Pyrimidine metabolism
- substrate beta-D-Fructose-6P, from Aminosugars metabolism, Starch metabolism
- substrate Phosphoenolpyruvate, from Pyruvate metabolism
- substrate Pyruvate, from Pyruvate metabolism
- substrate sn-glycerol-3P, from Phosphatidylethanolamine and phosphatidylserine metabolism
- substrate Lactate, from Host

Enzymes:
- Lactate dehydrogenase; EC Number: 1.1.1.27; Gene id: CMU_006390
- Glycerol-3-phosphate dehydrogenase; EC Number: 1.1.1.8; Gene id: CMU_010130
- Glyceraldehyde 3-P dehydrogenase; EC Number: 1.2.1.12; Gene id: CMU_017050
- Hexokinase; EC Number: 2.7.1.1; Gene id: CMU_017060
- Phosphofructokinase; EC Number: 2.7.1.90; Gene id: CMU_037000
- Phosphofructokinase; EC Number: 2.7.1.90; Gene id: CMU_043050
- Pyruvate kinase; EC Number: 2.7.1.40; Gene id: CMU_028810
- Phosphoglycerate kinase; EC Number: 2.7.2.3; Gene id: CMU_032860
- Acylphosphatase; EC Number: 3.6.1.7; Gene id: CMU_021350
- Aldolase; EC Number: 4.1.2.13; Gene id: CMU_029810
- Enolase; EC Number: 4.2.1.11; Gene id: CMU_039860
- Triose phosphate isomerase; EC Number: 5.3.1.1; Gene id: CMU_029840
- Phosphoglucose isomerase; EC Number: 5.3.1.9; Gene id: CMU_003240
- Phosphoglycerate mutase; EC Number: 5.4.2.1; Gene id: CMU_004090
- Phosphoglycerate mutase; EC Number: 5.4.2.1; Gene id: CMU_014400
- Phosphoglycerate mutase; EC Number: 5.4.2.1; Gene id: CMU_036450
- Phosphoglycerate mutase; EC Number: 5.4.2.1; Gene id: CMU_039200
- Phosphoglucomutase; EC Number: 5.4.2.2; Gene id: CMU_003300
- Phosphoglucomutase; EC Number: 5.4.2.2; Gene id: CMU_003310
- Monocarboxylate transporter; EC Number: none; Gene id: CMU_012490
- Hexose transporter; EC Number: none; Gene id: CMU_032230
- Monocarboxylate transporter; EC Number: none; Gene id: CMU_034520
